Glyoxylate metabolism in Chlamydomonas reinhardtii
Subsystem of Chang2011_MetabolicNetworkReconstruction_ChlamydomonasReinhardtii (BioModels MODEL1106200000), a genome-scale metabolic model of Chlamydomonas reinhardtii. It holds 22 reactions and 33 genes.

1. ATP citrate synthase
   ATP + Citrate + CoA → Acetyl-CoA + ADP + Oxaloacetate + Phosphate  (cytosol)
   Genes: CRv4_Au5.s2.g8575.t1 and CRv4_Au5.s5.g12182.t1

2. Arylformamidase, EC 3.5.1.9
   H2O + L-Formylkynurenine → Formate + H+ + L-Kynurenine  (cytosol)
   Genes: CRv4_Au5.s2.g9182.t1 or CRv4_Au5.s2.g9183.t1

3. Formate--tetrahydrofolate ligase
   ATP + Formate + 5,6,7,8-Tetrahydrofolate → 10-Formyltetrahydrofolate + ADP + Phosphate  (cytosol)
   Genes: CRv4_Au5.s13.g4386.t1

4. Formyltetrahydrofolate deformylase
   10-Formyltetrahydrofolate + H2O → Formate + H+ + 5,6,7,8-Tetrahydrofolate  (cytosol)
   Genes: CRv4_Au5.s10.g257.t1 or CRv4_Au5.s12.g4273.t1

5. Formamidase, glyoxysomal, EC 3.5.1.49
   Formamide + H2O → Formate + Ammonium  (glyoxysome)
   Genes: CRv4_Au5.s16.g6887.t1

6. Glycerate dehydrogenase
   Glyoxylate + H+ + NADH → Glycolate + NAD+  (cytosol)
   Genes: CRv4_Au5.s6.g13306.t1

7. Glycerate dehydrogenase
   H+ + Hydroxypyruvate + NADH → (R)-Glycerate + NAD+  (cytosol)
   Genes: CRv4_Au5.s6.g13306.t1

8. Glycerate kinase, EC 2.7.1.31
   ATP + (R)-Glycerate → 3-Phospho-D-glycerate + ADP + H+  (cytosol)
   Genes: CRv4_Au5.s12.g3910.t1

9. 2-hydroxy-3-oxopropionate reductase, EC 1.1.1, 1.1.1.60
   (R)-Glycerate + NAD+ ⇌ 2-Hydroxy-3-oxopropanoate + H+ + NADH  (mitochondria)
   Genes: CRv4_Au5.s18.g8005.t1

10. Isocitrate lyase, EC 4.1.3.1
   Isocitrate → Glyoxylate + Succinate  (mitochondria)
   Genes: CRv4_Au5.s3.g11146.t1 or CRv4_Au5.s6.g13056.t1

11. malate synthase, mitochondrial, EC 2.3.3.9
   Acetyl-CoA + Glyoxylate + H2O → CoA + H+ + L-Malate  (mitochondria)
   Genes: CRv4_Au5.s1.g2123.t1

12. Methenyltetrahydrofolate cyclohydrolase, EC 1.5.1.15, 3.5.4.9
   10-Formyltetrahydrofolate + H+ → H2O + 5,10-Methenyltetrahydrofolate  (glyoxysome)
   Genes: CRv4_Au5.s3.g10407.t1 or CRv4_Au5.s3.g10795.t1

13. Oxalate decarboxylase, EC 4.1.1.2
   H+ + Oxalate → CO2 + Formate  (mitochondria)
   Genes: CRv4_Au5.s7.g14417.t1

14. Phosphoglycolate phosphatase, glyoxysomal, EC 3.1.3.18
   2-Phosphoglycolate + H2O → Glycolate + Phosphate  (glyoxysome)
   Genes: CRv4_Au5.s3.g10524.t1

15. (S)-2-hydroxy-acid oxidase
   Glycolate + O2 → Glyoxylate + Hydrogen peroxide  (glyoxysome)
   Genes: CRv4_Au5.s3.g10576.t1

16. malate synthase, glyoxysomal
   Acetyl-CoA + Glyoxylate + H2O → CoA + H+ + L-Malate  (glyoxysome)
   Genes: CRv4_Au5.s1.g2123.t1

17. Ribulose-bisphosphate carboxylase, EC 1.13.11, 4.1.1.39
   O2 + D-Ribulose 1,5-bisphosphate → 2-Phosphoglycolate + 3-Phospho-D-glycerate + 2 H+  (chloroplast)
   Genes: (CRv4_Au5.s2.g9202.t1 and CRv4_Au5.s2.g9203.t1) or (CRv4_Au5.s2.g9202.t1 and CRv4_Au5.s2.g9203.t1)

18. acetyl-CoA synthetase, EC 6.2.1.1
   Acetate + ATP + CoA → Acetyl-CoA + AMP + Diphosphate  (cytosol)
   Genes: CRv4_Au5.s23.g9850.t1

19. malate synthase, chloroplast, EC 2.3.3.9
   Acetyl-CoA + Glyoxylate + H2O → CoA + H+ + L-Malate  (chloroplast)
   Genes: CRv4_Au5.s1.g2123.t1

20. (FeFe)-hydrogenase, chloroplast, EC 1.12.7.2, 1.12.99.-
   2 Reduced ferredoxin ⇌ 2 Oxidized ferredoxin + 2 H+ + H2  (chloroplast)
   Genes: (CRv4_Au5.s3.g11137.t1 and CRv4_Au5.s16.g6229.t1) or (CRv4_Au5.s3.g11137.t1 and CRv4_Au5.s17.g7064.t1) or (CRv4_Au5.s3.g11137.t1 and CRv4_Au5.s3.g10824.t1) or (CRv4_Au5.s3.g11137.t1 and CRv4_Au5.s6.g13523.t1) or (CRv4_Au5.s3.g11137.t1 and CRv4_Au5.s7.g14133.t1) or (CRv4_Au5.s9.g15404.t1 and CRv4_Au5.s16.g6229.t1) or (CRv4_Au5.s9.g15404.t1 and CRv4_Au5.s17.g7064.t1) or (CRv4_Au5.s9.g15404.t1 and CRv4_Au5.s3.g10824.t1) or (CRv4_Au5.s9.g15404.t1 and CRv4_Au5.s6.g13523.t1) or (CRv4_Au5.s9.g15404.t1 and CRv4_Au5.s7.g14133.t1)

21. (FeFe)-hydrogenase, cytoplasm, EC 1.12.7.2, 1.12.99.-
   2 Reduced ferredoxin ⇌ 2 Oxidized ferredoxin + 2 H+ + H2  (cytosol)
   Genes: (CRv4_Au5.s3.g11137.t1 and CRv4_Au5.s1.g1092.t1) or (CRv4_Au5.s3.g11137.t1 and CRv4_Au5.s12.g2838.t1) or (CRv4_Au5.s3.g11137.t1 and CRv4_Au5.s6.g13230.t1) or (CRv4_Au5.s9.g15404.t1 and CRv4_Au5.s1.g1092.t1) or (CRv4_Au5.s9.g15404.t1 and CRv4_Au5.s12.g2838.t1) or (CRv4_Au5.s9.g15404.t1 and CRv4_Au5.s6.g13230.t1)

22. (FeFe)-hydrogenase, mitochondria, EC 1.12.7.2, 1.12.99.-
   2 Reduced ferredoxin ⇌ 2 Oxidized ferredoxin + 2 H+ + H2  (mitochondria)
   Genes: (CRv4_Au5.s3.g11137.t1 and CRv4_Au5.s12.g4262.t1) or (CRv4_Au5.s9.g15404.t1 and CRv4_Au5.s12.g4262.t1)